MNXR204146: reaction in the MetaNetX namespace

Reaction: hexanedioyl-CoA (MNXM1104115) + (S)-carnitine (MNXM1105736) + H(+) (MNXM1) = O-adipoyl-L-carnitine (MNXM1363586) + CoA (MNXM727276)
Mass and charge balanced.
Compounds:
- hexanedioyl-CoA (MNXM1104115; chebi:76327), C27H39N7O19P3S, charge -5, SMILES CC(C)(COP(=O)([O-])OP(=O)([O-])OC[C@H]1O[C@@H](N2C=NC3=C2N=CN=C3N)[C@H](O)[C@@H]1OP(=O)([O-])[O-])[C@@H](O)C(=O)NCCC(=O)NCCSC(=O)CCCCC(=O)[O-]
- (S)-carnitine (MNXM1105736; chebi:11060), C7H15NO3, charge 0, SMILES C[N+](C)(C)C[C@@H](O)CC(=O)[O-]
- H(+) (MNXM1; mnx:PROTON), H, charge 1, SMILES [H+]
- O-adipoyl-L-carnitine (MNXM1363586; chebi:86507), C13H23NO6, charge 0, SMILES C[N+](C)(C)C[C@@H](CC(=O)[O-])OC(=O)CCCCC(=O)O
- CoA (MNXM727276; chebi:57287), C21H32N7O16P3S, charge -4, SMILES CC(C)(COP(=O)([O-])OP(=O)([O-])OC[C@H]1O[C@@H](N2C=NC3=C2N=CN=C3N)[C@H](O)[C@@H]1OP(=O)([O-])[O-])[C@@H](O)C(=O)NCCC(=O)NCCS

The same reaction in each source database:
- VMH ADPCOACROT: L-Carnitine + adipoylcoa => Coenzyme A + adipoyl carnitine
- VMH C6DCc: L-Carnitine + adipoylcoa => Coenzyme A + adipoyl carnitine
